One subsystem of iCBG21FR (BioModels MODEL2102050001), a genome-scale metabolic model of Corynebacterium glutamicum ATCC 13032: 295 reactions and 267 genes (part 2 of 3).

101. Phosphoribosylaminoimidazolecarboxamide formyltransferase, EC 2.1.2.3
   10-Formyltetrahydrofolate + 5-Amino-1-(5-Phospho-D-ribosyl)imidazole-4-carboxamide ⇌ 5-Formamido-1-(5-phospho-D-ribosyl)imidazole-4-carboxamide + 5,6,7,8-Tetrahydrofolate  (cytosol)
   Genes: lcl_NC_006958_1_prot_WP_011013935_1_837

102. IMP cyclohydrolase, EC 2.1.2.3, 3.5.4.10
   H2O + IMP ⇌ 5-Formamido-1-(5-phospho-D-ribosyl)imidazole-4-carboxamide  (cytosol)
   Genes: lcl_NC_006958_1_prot_WP_011013935_1_837

103. Glycine hydroxymethyltransferase, reversible, EC 2.1.2.1
   5,6,7,8-Tetrahydrofolate + L-Serine ⇌ 5,10-Methylenetetrahydrofolate + Glycine + H2O  (cytosol)
   Genes: lcl_NC_006958_1_prot_WP_003856790_1_966

104. Phosphoribosylglycinamide synthase, EC 6.3.4.13
   ATP + Glycine + 5-Phospho-beta-D-ribosylamine ⇌ N1-(5-Phospho-D-ribosyl)glycinamide + H+ + ADP + Phosphate  (cytosol)
   Genes: lcl_NC_006958_1_prot_WP_003863105_1_2479

105. GAR transformylase-T, EC 2.1.2.-
   ATP + Formate + N1-(5-Phospho-D-ribosyl)glycinamide → N2-Formyl-N1-(5-phospho-D-ribosyl)glycinamide + Phosphate + H+ + ADP  (cytosol)
   Genes: lcl_NC_006958_1_prot_WP_003853648_1_2634

106. Phosphoribosylformylglycinamidine synthase, EC 6.3.5.3
   ATP + N2-Formyl-N1-(5-phospho-D-ribosyl)glycinamide + L-Glutamine + H2O → L-Glutamate + H+ + Phosphate + 2-(Formamido)-N1-(5-phospho-D-ribosyl)acetamidine + ADP  (cytosol)
   Genes: lcl_NC_006958_1_prot_WP_003863118_1_2469 and lcl_NC_006958_1_prot_WP_011015233_1_2468

107. Phosphoribosylaminoimidazole synthase, EC 6.3.3.1
   ATP + 2-(Formamido)-N1-(5-phospho-D-ribosyl)acetamidine → 5-amino-1-(5-phospho-D-ribosyl)imidazole + 2 H+ + ADP + Phosphate  (cytosol)
   Genes: lcl_NC_006958_1_prot_WP_003863129_1_2463

108. Phosphoribosylaminoimidazole carboxylase, EC 4.1.1.21
   5-amino-1-(5-phospho-D-ribosyl)imidazole + CO2 ⇌ 5-amino-1-(5-phospho-D-ribosyl)imidazole-4-carboxylate + H+  (cytosol)
   Genes: lcl_NC_006958_1_prot_WP_003858249_1_691 or (lcl_NC_006958_1_prot_WP_003858249_1_691 and lcl_NC_006958_1_prot_WP_011265608_1_688) or (lcl_NC_006958_1_prot_WP_003863574_1_721 and lcl_NC_006958_1_prot_WP_011265608_1_688)

109. Phosphoribosylaminoimidazolesuccinocarboxamide synthase, EC 6.3.2.6
   ATP + 5-amino-1-(5-phospho-D-ribosyl)imidazole-4-carboxylate + L-Aspartate → (S)-2-[5-Amino-1-(5-phospho-D-ribosyl)imidazole-4-carboxamido]succinate + H+ + ADP + Phosphate  (cytosol)
   Genes: lcl_NC_006958_1_prot_WP_003863110_1_2476

110. Phosphoribosylformylglycinamidine synthase, EC 6.3.5.3
   ATP + N2-Formyl-N1-(5-phospho-D-ribosyl)glycinamide + L-Glutamine + H2O → ADP + 2-(Formamido)-N1-(5-phospho-D-ribosyl)acetamidine + L-Glutamate + 2 H+ + Phosphate  (cytosol)
   Genes: lcl_NC_006958_1_prot_WP_003854010_1_2470

111. O-acetyl-L-serine sulfhydrylase, EC 2.5.1.47
   O-Acetyl-L-serine + Thiosulfate → S-Sulfo-L-cysteine + Acetate  (cytosol)
   Genes: lcl_NC_006958_1_prot_WP_011265967_1_2441

112. Phosphoserine phosphatase (L-serine), EC 3.1.3.3
   O-Phospho-L-serine + H2O → L-Serine + Phosphate  (cytosol)
   Genes: lcl_NC_006958_1_prot_WP_003855543_1_403 or lcl_NC_006958_1_prot_WP_003856097_1_1504 or lcl_NC_006958_1_prot_WP_003860289_1_2402

113. L-serine deaminase, EC 4.3.1.17, 4.3.1.19, 4.3.1.15
   L-Serine → Pyruvate + Ammonium  (cytosol)
   Genes: lcl_NC_006958_1_prot_WP_011014022_1_951 or lcl_NC_006958_1_prot_WP_011014507_1_1599

114. Tryptophan synthase (indoleglycerol phosphate), EC 4.2.1.20
   C'-(3-Indolyl)-glycerol 3-phosphate + L-Serine → Glyceraldehyde 3-phosphate + H2O + L-Tryptophan  (cytosol)
   Genes: lcl_NC_006958_1_prot_WP_004567953_1_2902 or (lcl_NC_006958_1_prot_WP_004567953_1_2902 and lcl_NC_006958_1_prot_WP_004567954_1_2903)

115. Fructose-bisphosphate aldolase, EC 4.1.2.13
   D-Fructose 1,6-bisphosphate ⇌ Glyceraldehyde 3-phosphate + Dihydroxyacetone phosphate  (cytosol)
   Genes: lcl_NC_006958_1_prot_WP_011015363_1_2644

116. Glycerol-3-phosphate dehydrogenase (NAD), EC 1.1.1.8, 1.1.1.94
   NAD+ + Glycerol 3-phosphate ⇌ NADH + H+ + Dihydroxyacetone phosphate  (cytosol)
   Genes: lcl_NC_006958_1_prot_WP_003858849_1_1277

117. Triose-phosphate isomerase, EC 5.3.1.1
   Dihydroxyacetone phosphate ⇌ Glyceraldehyde 3-phosphate  (cytosol)
   Genes: lcl_NC_006958_1_prot_WP_011014466_1_1541

118. Glyceraldehyde-3-phosphate dehydrogenase, EC 1.2.1.59, 1.2.1.12
   Glyceraldehyde 3-phosphate + NAD+ + Phosphate ⇌ NADH + H+ + 3-Phospho-D-glyceroyl phosphate  (cytosol)
   Genes: lcl_NC_006958_1_prot_2828 or lcl_NC_006958_1_prot_WP_003862250_1_1543 or lcl_NC_006958_1_prot_WP_011013988_1_910

119. Phosphoglycerate kinase, EC 2.7.2.3
   ATP + 3-Phospho-D-glycerate ⇌ ADP + 3-Phospho-D-glyceroyl phosphate  (cytosol)
   Genes: lcl_NC_006958_1_prot_WP_003862252_1_1542

120. Transaldolase, EC 2.2.1.2
   Glyceraldehyde 3-phosphate + Sedoheptulose 7-phosphate ⇌ D-Fructose 6-phosphate + D-Erythrose 4-phosphate  (cytosol)
   Genes: lcl_NC_006958_1_prot_WP_003856053_1_1530

121. Mannose-6-phosphate isomerase, EC 5.3.1.8
   D-Mannose 6-phosphate ⇌ D-Fructose 6-phosphate  (cytosol)
   Genes: lcl_NC_006958_1_prot_WP_011013865_1_723

122. Glucose-6-phosphate isomerase, EC 5.3.1.9
   D-Glucose 6-phosphate ⇌ D-Fructose 6-phosphate  (cytosol)
   Genes: lcl_NC_006958_1_prot_WP_011013928_1_827

123. Tryptophan synthase (indole), EC 4.2.1.122, 4.2.1.20
   Indole + L-Serine → L-Tryptophan + H2O  (cytosol)
   Genes: lcl_NC_006958_1_prot_WP_004567953_1_2902 or (lcl_NC_006958_1_prot_WP_004567953_1_2902 and lcl_NC_006958_1_prot_WP_004567954_1_2903)

124. Ornithine cyclodeaminase, EC 4.3.1.12
   Ornithine → Ammonium + L-Proline  (cytosol)
   Genes: lcl_NC_006958_1_prot_WP_011014462_1_1537

125. 4-Aminobutyraldehyde:NAD+ oxidoreductase, EC 1.2.1.3, 1.2.1.-
   4-Aminobutanal + H2O + NADP+ → 2 H+ + 4-Aminobutanoate + NADPH  (cytosol)
   Genes: lcl_NC_006958_1_prot_WP_011015386_1_2669

126. Aminobutyraldehyde dehydrogenase, EC 1.2.1.3, 1.2.1.-, 1.2.1.19
   4-Aminobutanal + H2O + NAD+ → 4-Aminobutanoate + NADH + 2 H+  (cytosol)
   Genes: lcl_NC_006958_1_prot_WP_011013661_1_441 or lcl_NC_006958_1_prot_WP_011013720_1_527 or lcl_NC_006958_1_prot_WP_011015295_1_2545

127. Adenylate kinase, EC 2.7.4.3
   ATP + AMP ⇌ 2 ADP  (cytosol)
   Genes: lcl_NC_006958_1_prot_WP_003854403_1_537

128. Adenylate kinase (Inorganic triphosphate), EC 2.7.4.3
   Inorganic triphosphate + AMP ⇌ ADP + Diphosphate  (cytosol)
   Genes: lcl_NC_006958_1_prot_WP_003854403_1_537

129. Adentylate kinase (GTP), EC 2.7.4.4, 2.7.4.10
   GTP + AMP ⇌ GDP + ADP  (cytosol)
   Genes: lcl_NC_006958_1_prot_WP_003854403_1_537

130. Oxoglutarate dehydrogenase (dihydrolipoamide S-succinyltransferase), EC 2.3.1.61
   S Succinyldihydrolipoamide + CoA → Dihydrolipoamide + Succinyl-CoA  (cytosol)
   Genes: lcl_NC_006958_1_prot_WP_011014958_1_2098

131. Pyruvate dehydrogenase (dihydrolipoamide dehydrogenase) reversible, EC 1.8.1.4, 1.8.1.-
   NAD+ + Dihydrolipoamide → NADH + Lipoamide + H+  (cytosol)
   Genes: lcl_NC_006958_1_prot_WP_011013602_1_357 or lcl_NC_006958_1_prot_WP_011013815_1_665

132. Aldehyde dehydrogenase  formaldehyde  NAD, EC 1.2.1.46
   NAD+ + H2O + Formaldehyde → NADH + 2 H+ + Formate  (cytosol)
   Genes: lcl_NC_006958_1_prot_WP_003863269_1_315 or lcl_NC_006958_1_prot_WP_011013571_1_326 or lcl_NC_006958_1_prot_WP_011013720_1_527 or lcl_NC_006958_1_prot_WP_011015295_1_2545

133. Aldehyde dehydrogenase  propanal  NAD
   H2O + NAD+ + Propanal → NADH + Propionate (n-C3:0) + 2 H+  (cytosol)
   Genes: lcl_NC_006958_1_prot_WP_011013720_1_527 or lcl_NC_006958_1_prot_WP_011015295_1_2545

134. Aminoacetaldehyde oxidation
   NAD+ + H2O + Aminoacetaldehyde → NADH + 2 H+ + Glycine  (cytosol)
   Genes: lcl_NC_006958_1_prot_WP_011015386_1_2669

135. Aldehyde dehydrogenase  aminoacetaldehyde  NAD
   Aminoacetaldehyde + NAD+ + H2O → NADH + H+ + Glycine  (cytosol)
   Genes: lcl_NC_006958_1_prot_WP_011013720_1_527 or lcl_NC_006958_1_prot_WP_011015295_1_2545

136. Aldehyde dehydrogenase (propanal, NADP)
   H2O + NADP+ + Propanal → NADPH + Propionate (n-C3:0) + 2 H+  (cytosol)
   Genes: lcl_NC_006958_1_prot_WP_011015386_1_2669

137. Aldehyde dehydrogenase (butanal, NAD)
   H2O + NAD+ + Butanal → NADH + 2 H+ + Butyrate (n-C4:0)  (cytosol)
   Genes: lcl_NC_006958_1_prot_WP_011013720_1_527 or lcl_NC_006958_1_prot_WP_011015295_1_2545

138. Aldehyde dehydrogenase  hexanal  NAD, EC 1.2.1.5, 1.2.1.36, 1.2.1.3, 1.2.1.48
   NAD+ + H2O + Hexanal → NADH + 2 H+ + Hexanoate (n-C6:0)  (cytosol)
   Genes: lcl_NC_006958_1_prot_WP_011013720_1_527 or lcl_NC_006958_1_prot_WP_011015295_1_2545

139. Anthranilate synthase, EC 4.1.3.27
   L-Glutamine + Chorismate → L-Glutamate + Pyruvate + Anthranilate + H+  (cytosol)
   Genes: lcl_NC_006958_1_prot_WP_003855178_1_2900 or (lcl_NC_006958_1_prot_WP_003855176_1_2899 and lcl_NC_006958_1_prot_WP_011015581_1_2898) or (lcl_NC_006958_1_prot_WP_003855178_1_2900 and lcl_NC_006958_1_prot_WP_011015581_1_2898)

140. Anthranilate phosphoribosyltransferase, EC 2.4.2.18
   5-Phospho-alpha-D-ribose 1-diphosphate + Anthranilate → Diphosphate + N-(5-Phospho-D-ribosyl)anthranilate  (cytosol)
   Genes: lcl_NC_006958_1_prot_WP_003855176_1_2899 or lcl_NC_006958_1_prot_WP_003855178_1_2900

141. Phosphoribosylanthranilate isomerase (irreversible), EC 5.3.1.24
   N-(5-Phospho-D-ribosyl)anthranilate → 1-(2-Carboxyphenylamino)-1-deoxy-D-ribulose 5-phosphate  (cytosol)
   Genes: lcl_NC_006958_1_prot_WP_003856418_1_1988 or lcl_NC_006958_1_prot_WP_011015582_1_2901

142. Indole-3-glycerol-phosphate synthase, EC 4.1.1.48
   H+ + 1-(2-Carboxyphenylamino)-1-deoxy-D-ribulose 5-phosphate → C'-(3-Indolyl)-glycerol 3-phosphate + H2O + CO2  (cytosol)
   Genes: lcl_NC_006958_1_prot_WP_003856406_1_1983 or lcl_NC_006958_1_prot_WP_011015582_1_2901

143. Tryptophan synthase (indoleglycerol phosphate), EC 4.1.2.8, 4.2.1.20
   C'-(3-Indolyl)-glycerol 3-phosphate → Glyceraldehyde 3-phosphate + Indole  (cytosol)
   Genes: lcl_NC_006958_1_prot_WP_004567953_1_2902 or (lcl_NC_006958_1_prot_WP_004567953_1_2902 and lcl_NC_006958_1_prot_WP_004567954_1_2903)

144. Aspartate-semialdehyde dehydrogenase, EC 1.2.1.11
   L-Aspartate 4-semialdehyde + Phosphate + NADP+ ⇌ 4-Phospho-L-aspartate + H+ + NADPH  (cytosol)
   Genes: lcl_NC_006958_1_prot_WP_011013506_1_251

145. Aspartate kinase, EC 2.7.2.4
   ATP + L-Aspartate ⇌ 4-Phospho-L-aspartate + ADP  (cytosol)
   Genes: lcl_NC_006958_1_prot_WP_003855724_1_250

146. Betaine-aldehyde dehydrogenase, EC 1.2.1.8
   NAD+ + H2O + Betaine aldehyde → NADH + 2 H+ + Glycine betaine  (cytosol)
   Genes: lcl_NC_006958_1_prot_WP_011013720_1_527

147. Betaine-aldehyde dehydrogenase, EC 1.2.1.8
   H2O + Betaine aldehyde + NADP+ → 2 H+ + NADPH + Glycine betaine  (cytosol)
   Genes: lcl_NC_006958_1_prot_WP_011013720_1_527

148. CYO1b
   2 Ferrocytochrome c + 0.5 O2 → H2O + 2 Ferricytochrome c  (cytosol)
   Genes: lcl_NC_006958_1_prot_WP_003859659_1_2085 and lcl_NC_006958_1_prot_WP_011014455_1_1528 and lcl_NC_006958_1_prot_WP_011014951_1_2087 and lcl_NC_006958_1_prot_WP_011015188_1_2403

149. CYSTGL_1
   H2O + L Cystathionine → Ammonium + L-Cysteine + 2-Oxobutanoate  (cytosol)
   Genes: lcl_NC_006958_1_prot_WP_011015376_1_2659

150. Diaminopimelate epimerase, EC 5.1.1.7
   LL-2,6-Diaminoheptanedioate ⇌ Meso-2,6-Diaminoheptanedioate  (cytosol)
   Genes: lcl_NC_006958_1_prot_WP_011014772_1_1842

151. Diaminopimelate decarboxylase, EC 4.1.1.20
   Meso-2,6-Diaminoheptanedioate + H+ → L-Lysine + CO2  (cytosol)
   Genes: lcl_NC_006958_1_prot_WP_011014180_1_1145 or lcl_NC_006958_1_prot_WP_011265883_1_2027

152. Diaminohydroxyphosphoribosylaminopryrimidine deaminase (25drapp), EC 3.5.4.26
   2,5-Diamino-6-(ribosylamino)-4-(3H)-pyrimidinone 5'-phosphate + H2O + H+ → Ammonium + 5-Amino-6-(5'-phosphoribosylamino)uracil  (cytosol)
   Genes: lcl_NC_006958_1_prot_WP_011014471_1_1552

153. 2-dehydropantoate 2-reductase, EC 1.1.1.169
   2-Dehydropantoate + H+ + NADPH → (R)-Pantoate + NADP+  (cytosol)
   Genes: lcl_NC_006958_1_prot_WP_011014114_1_1056

154. Pantothenate synthase, EC 6.3.2.1
   Beta-Alanine + ATP + (R)-Pantoate → (R)-Pantothenate + AMP + Diphosphate + H+  (cytosol)
   Genes: lcl_NC_006958_1_prot_WP_011013399_1_114 or lcl_NC_006958_1_prot_WP_011015311_1_2563

155. Fructose-bisphosphatase, EC 3.1.3.11
   H2O + D-Fructose 1,6-bisphosphate → D-Fructose 6-phosphate + Phosphate  (cytosol)
   Genes: lcl_NC_006958_1_prot_WP_003856830_1_987 or lcl_NC_006958_1_prot_WP_011013898_1_776

156. Beta-fructofuranosidase, EC 3.2.1.26
   Sucrose 6-phosphate + H2O → D-Fructose + D-Glucose 6-phosphate  (cytosol)
   Genes: lcl_NC_006958_1_prot_WP_011014131_1_1083 or lcl_NC_006958_1_prot_WP_020948636_1_2521

157. Glucose 6-phosphate dehydrogenase, EC 1.1.1.363, 1.1.1.49
   D-Glucose 6-phosphate + NADP+ ⇌ 6-phospho-D-glucono-1,5-lactone + H+ + NADPH  (cytosol)
   Genes: lcl_NC_006958_1_prot_WP_011014457_1_1531

158. 6-phosphogluconolactonase, EC 3.1.1.31
   6-phospho-D-glucono-1,5-lactone + H2O → 6-Phospho-D-gluconate + H+  (cytosol)
   Genes: lcl_NC_006958_1_prot_WP_003862263_1_1533

159. Phosphogluconate dehydrogenase, EC 1.1.1.351, 1.1.1.44
   6-Phospho-D-gluconate + NADP+ → D-Ribulose 5-phosphate + CO2 + NADPH  (cytosol)
   Genes: lcl_NC_006958_1_prot_WP_003863756_1_1411

160. Ribulose 5-phosphate 3-epimerase, EC 5.1.3.1
   D-Ribulose 5-phosphate ⇌ D-Xylulose 5-phosphate  (cytosol)
   Genes: lcl_NC_006958_1_prot_WP_011014472_1_1553

161. Ribose-5-phosphate isomerase, EC 5.3.1.6
   Alpha-D-Ribose 5-phosphate ⇌ D-Ribulose 5-phosphate  (cytosol)
   Genes: lcl_NC_006958_1_prot_WP_003859211_1_2302

162. Myo Inositol 1 phosphate synthase, EC 5.5.1.4
   D-Glucose 6-phosphate → 1D-myo-Inositol 1-phosphate  (cytosol)
   Genes: lcl_NC_006958_1_prot_WP_003855107_1_2865

163. Myo-inositol 1-phosphatase, EC 3.1.3.25
   1D-myo-Inositol 1-phosphate + H2O → Myo-Inositol + Phosphate  (cytosol)
   Genes: lcl_NC_006958_1_prot_WP_003861968_1_1987 or lcl_NC_006958_1_prot_WP_011014746_1_1808 or lcl_NC_006958_1_prot_WP_011265625_1_777

164. Ketoinositol reductase
   Myo-Inositol + NADP+ ⇌ 2-Inosose + H+ + NADPH  (cytosol)
   Genes: lcl_NC_006958_1_prot_WP_003855225_1_2925

165. Inositol 2-dehydrogenase, EC 1.1.1.18
   Myo-Inositol + NAD+ → NADH + 2-Inosose + H+  (cytosol)
   Genes: lcl_NC_006958_1_prot_WP_003855225_1_2925 or lcl_NC_006958_1_prot_WP_011013436_1_163 or lcl_NC_006958_1_prot_WP_011013443_1_170

166. Phosphoglucomutase, EC 5.4.2.5, 5.4.2.8, 5.4.2.2
   D-Glucose 1-phosphate ⇌ D-Glucose 6-phosphate  (cytosol)
   Genes: lcl_NC_006958_1_prot_WP_011014410_1_1465 or lcl_NC_006958_1_prot_WP_011015199_1_2420

167. PPGKr
   D-Glucose 6-phosphate + H2O → D-Glucose + Phosphate  (cytosol)
   Genes: lcl_NC_006958_1_prot_WP_011014747_1_1809

168. Hexokinase (D-glucose:ATP), EC 2.7.1.1, 2.7.1.2
   ATP + D-Glucose → H+ + ADP + D-Glucose 6-phosphate  (cytosol)
   Genes: lcl_NC_006958_1_prot_WP_011014942_1_2078

169. Alpha,alpha-trehalose-phosphate synthase (UDP-forming), EC 2.4.1.15
   D-Glucose 6-phosphate + UDPglucose → UDP + H+ + Alpha,alpha'-Trehalose 6-phosphate  (cytosol)
   Genes: lcl_NC_006958_1_prot_WP_011015258_1_2503

170. Trehalose-phosphatase, EC 3.1.3.12
   Alpha,alpha'-Trehalose 6-phosphate + H2O → Trehalose + Phosphate  (cytosol)
   Genes: lcl_NC_006958_1_prot_WP_003863055_1_2505

171. Maltose trehalose isomerase, EC 5.4.99.16
   Trehalose ⇌ Maltose  (cytosol)
   Genes: lcl_NC_006958_1_prot_WP_011015024_1_2187 or lcl_NC_006958_1_prot_WP_041625531_1_2186

172. Amylomaltase (maltotriose), EC 2.4.1.25
   Maltotriose + Maltose → Maltotetraose + D-Glucose  (cytosol)
   Genes: lcl_NC_006958_1_prot_WP_011015019_1_2181

173. Amylomaltase (maltotetraose), EC 2.4.1.25
   Maltotetraose + Maltose → D-Glucose + Maltopentaose  (cytosol)
   Genes: lcl_NC_006958_1_prot_WP_011015019_1_2181

174. Amylomaltase (maltopentaose), EC 2.4.1.25
   Maltose + Maltopentaose → D-Glucose + Maltohexaose  (cytosol)
   Genes: lcl_NC_006958_1_prot_WP_011015019_1_2181

175. Amylomaltase (maltohexaose), EC 2.4.1.25
   Maltose + Maltohexaose → Maltoheptaose + D-Glucose  (cytosol)
   Genes: lcl_NC_006958_1_prot_WP_011015019_1_2181

176. Maltodextrin phosphorylase (maltoheptaose), EC 2.4.1.1
   Maltoheptaose + Phosphate ⇌ D-Glucose 1-phosphate + Maltohexaose  (cytosol)
   Genes: lcl_NC_006958_1_prot_WP_011014275_1_1268

177. Glucose-1-phosphate thymidylyltransferase, EC 2.7.7.24
   H+ + DTTP + D-Glucose 1-phosphate → DTDPglucose + Diphosphate  (cytosol)
   Genes: lcl_NC_006958_1_prot_WP_011013572_1_327

178. DTDPglucose 4,6-dehydratase, EC 4.2.1.46
   DTDPglucose → H2O + DTDP-4-dehydro-6-deoxy-D-glucose  (cytosol)
   Genes: lcl_NC_006958_1_prot_WP_011013466_1_199 or lcl_NC_006958_1_prot_WP_011013574_1_329

179. UTP-glucose-1-phosphate uridylyltransferase (irreversible), EC 2.7.7.9, 2.7.7.64
   H+ + UTP + D-Glucose 1-phosphate → Diphosphate + UDPglucose  (cytosol)
   Genes: lcl_NC_006958_1_prot_WP_003858460_1_857

180. Glucose-1-phosphate adenylyltransferase, EC 2.7.7.27
   ATP + H+ + D-Glucose 1-phosphate → Diphosphate + ADPglucose  (cytosol)
   Genes: lcl_NC_006958_1_prot_WP_011014133_1_1085

181. Maltodextrin phosphorylase (maltopentaose), EC 2.4.1.1
   Phosphate + Maltopentaose ⇌ Maltotetraose + D-Glucose 1-phosphate  (cytosol)
   Genes: lcl_NC_006958_1_prot_WP_011014275_1_1268

182. Maltodextrin phosphorylase (maltohexaose), EC 2.4.1.1
   Maltohexaose + Phosphate ⇌ D-Glucose 1-phosphate + Maltopentaose  (cytosol)
   Genes: lcl_NC_006958_1_prot_WP_011014275_1_1268

183. MOTS
   Maltoheptaose → Maltooligosyltrehalose  (cytosol)
   Genes: lcl_NC_006958_1_prot_WP_011014893_1_2010

184. MOTH
   Maltooligosyltrehalose + H2O → Trehalose + Maltopentaose  (cytosol)
   Genes: lcl_NC_006958_1_prot_WP_020948610_1_2018

185. Glutamate-5-semialdehyde dehydrogenase, EC 1.2.1.41
   H+ + L-Glutamate 5-phosphate + NADPH → L-Glutamate 5-semialdehyde + Phosphate + NADP+  (cytosol)
   Genes: lcl_NC_006958_1_prot_WP_003859321_1_2237

186. Glutamate 5 semialdehyde dehydrogenase, EC 1.2.1.41
   NADH + L-Glutamate 5-phosphate + H+ → NAD+ + Phosphate + L-Glutamate 5-semialdehyde  (cytosol)
   Genes: lcl_NC_006958_1_prot_WP_003859321_1_2237

187. Glycolaldehyde dehydrogenase, EC 1.2.1.21
   Glycolaldehyde + H2O + NAD+ → NADH + 2 H+ + Glycolate  (cytosol)
   Genes: lcl_NC_006958_1_prot_WP_011013720_1_527 or lcl_NC_006958_1_prot_WP_011015295_1_2545

188. D-Glyceraldehyde dehydrogenase, EC 1.2.1.3
   D-Glyceraldehyde + NAD+ + H2O → (R)-Glycerate + NADH + 2 H+  (cytosol)
   Genes: lcl_NC_006958_1_prot_WP_011013720_1_527 or lcl_NC_006958_1_prot_WP_011015295_1_2545 or lcl_NC_006958_1_prot_WP_011015386_1_2669

189. Glycerate kinase, EC 2.7.1.31
   ATP + (R)-Glycerate → H+ + ADP + 3-Phospho-D-glycerate  (cytosol)
   Genes: lcl_NC_006958_1_prot_WP_011014866_1_1973 or lcl_NC_006958_1_prot_WP_080558832_1_1792

190. Phosphoglycerate dehydrogenase, EC 1.1.1.95
   NAD+ + 3-Phospho-D-glycerate → NADH + 3-Phosphohydroxypyruvate + H+  (cytosol)
   Genes: lcl_NC_006958_1_prot_WP_003854094_1_1246

191. Phosphoglycerate mutase, EC 5.4.2.11, 5.4.2.12, 5.4.2.1
   D-Glycerate 2-phosphate ⇌ 3-Phospho-D-glycerate  (cytosol)
   Genes: lcl_NC_006958_1_prot_WP_003855496_1_392 or lcl_NC_006958_1_prot_WP_003859605_1_2123 or lcl_NC_006958_1_prot_WP_011013662_1_443

192. Glycerate kinase, EC 2.7.1.165, 2.7.1.31
   ATP + (R)-Glycerate → H+ + ADP + D-Glycerate 2-phosphate  (cytosol)
   Genes: lcl_NC_006958_1_prot_WP_011014866_1_1973

193. Gluconokinase, EC 2.7.1.12
   ATP + D-Gluconate → 6-Phospho-D-gluconate + H+ + ADP  (cytosol)
   Genes: lcl_NC_006958_1_prot_WP_011015160_1_2364 or lcl_NC_006958_1_prot_WP_011015563_1_2876

194. GTP cyclohydrolase II
   GTP + 3 H2O → 2 5 Diamino 6 hydroxy 4 5 phosphoribosylamino pyrimidine + 2 H+ + Diphosphate + Formate  (cytosol)
   Genes: lcl_NC_006958_1_prot_WP_003856016_1_1550

195. Diaminohydroxyphosphoribosylaminopyrimidine deaminase
   2 5 Diamino 6 hydroxy 4 5 phosphoribosylamino pyrimidine + H2O + H+ → Ammonium + 5-Amino-6-(5'-phosphoribosylamino)uracil  (cytosol)
   Genes: lcl_NC_006958_1_prot_WP_011014471_1_1552

196. Histidinol dehydrogenase, EC 1.1.1.23
   2 NAD+ + L-Histidinol + H2O → 2 NADH + L-Histidine + 3 H+  (cytosol)
   Genes: lcl_NC_006958_1_prot_WP_011014881_1_1994

197. HSDx
   NADH + L-Aspartate 4-semialdehyde + H+ → L-Homoserine + NAD+  (cytosol)
   Genes: lcl_NC_006958_1_prot_WP_003854900_1_1147

198. Homoserine kinase, EC 2.7.1.39
   L-Homoserine + ATP → O-Phospho-L-homoserine + H+ + ADP  (cytosol)
   Genes: lcl_NC_006958_1_prot_WP_011014183_1_1148

199. Threonine synthase, EC 4.2.3.1
   O-Phospho-L-homoserine + H2O → L-Threonine + Phosphate  (cytosol)
   Genes: lcl_NC_006958_1_prot_WP_011014964_1_2110

200. L-threonine deaminase, EC 4.3.1.19
   L-Threonine → Ammonium + 2-Oxobutanoate  (cytosol)
   Genes: lcl_NC_006958_1_prot_WP_003862033_1_2019 or lcl_NC_006958_1_prot_WP_011014022_1_951 or lcl_NC_006958_1_prot_WP_011014507_1_1599

Subsystem: G cgb01110